# IL4
Type: protein
Organism: Homo sapiens
Identifier: P05112
Protein name: Interleukin-4

Targets:
1. IL4 up-regulates Myoblast_fusion (phenotype) (indirect). PMID 12757709
2. IL4 up-regulates IL13RA1 by binding. PMID 12704343
3. IL4 up-regulates IL2RG by binding. PMID 11418623
4. IL4 up-regulates the activity of IL4R by binding. PMID 18852293
5. IL4 up-regulates IL4R by binding. PMID 10219247, PMID 12704343